Curated chemical-gene interactions, Comparative Toxicogenomics Database
Organism: Rattus norvegicus

Effects on cell and tissue processes:
- the compound results in decreased regulation of blood pressure, in Cardiovascular System (PMID 8699629)

Compound: KT3 671 (MeSH C093160)
